Organism: Thermotoga sp. (strain RQ2)

Sub-pathway: 5-amino-1-(5-phospho-D-ribosyl)imidazole-4-carboxamide from 5-amino-1-(5-phospho-D-ribosyl)imidazole-4-carboxylate
Step 1 of 2: Phosphoribosylaminoimidazole-succinocarboxamide synthase, gene purC (TRQ2_1577), UniProt B1LCA5, EC 6.3.2.6
  5-amino-1-(5-phospho-D-ribosyl)imidazole-4-carboxylate + L-aspartate + ATP = (2S)-2-[5-amino-1-(5-phospho-beta-D-ribosyl)imidazole-4-carboxamido]succinate + ADP + phosphate + 2 H(+) [RHEA:22628]
  Evidence for the pathway: by sequence model

Pathway: IMP biosynthesis via de novo pathway (purine metabolism) in Thermotoga sp. (strain RQ2).
